Caption: Schematic diagram of the orofacial pain modulation circuits. (A) Ascending nociceptive modulatory pathway. Neurons in the posteromedial thalamic nucleus (PBN) and thalamus (VPM) are key relays in ascending transmitting pathway. PBN and VPM receive nociceptive information from the SpVi/c, Vc, C1/C2 and project upward to the amygdala, anterior cingulate cortex (ACC), insular cortex (IC), the primary somatosensory cortex (S1), and secondary somatosensory cortex (S2). (B) Descending pain modulatory pathways. Periaqueductal gray (PAG), and ventrolateral medulla (VPM) are the main relays in the descending pain regulation pathway. The PAG receives regulatory information from the amygdala, VPM, ACC, S1, and S2, and finally transmits it down to the SpV through the RVM. TheRVM receives direct inputs from the PAG, thalamus, parabrachial region, and locus coeruleus (LC).
Paper: NMDARs mediate peripheral and central sensitization contributing to chronic orofacial pain. Ya-Jing Liu, et al. Front Cell Neurosci. 2022;16:999509. PMC9553029, F1
Pathway figure: NMDARs mediate peripheral and central sensitization contributing to chronic orofacial pain
